A compound

[Properties]
Formula: C24H31FO6
Exact mass: 434.2105
Mol weight: 434.50

This compound is Triamcinolone acetonide.
KEGG compound C08183

[Comment]
Same as: D00983

[Cross-references]
CAS: 76-25-5
PubChem: 10383
ChEBI: 71418
PDB-CCD: 1TA[PDBj]
J-GLOBAL: J55.714E
